A KEGG ortholog group

Name of this ortholog: Golgi membrane protein 1
KEGG ortholog K29188
Symbol: GOLM1
